Pathway figure: Cytoscape is an open-source bioinformatics software platform for visualizing molecular interaction networks and integrating these networks with other state data
Paper: State of the Art in Silico Tools for the Study of Signaling Pathways in Cancer. Vanessa Medina Villaamil, et al. Int J Mol Sci. 2012;13(6):6561-6581. PMC3397482, F4
Candidate Homo sapiens genes, from OCR of the figure and alias matching: ARNT, KIF2A, AR, RAI1

Caption: Cytoscape is an open-source bioinformatics software platform for visualizing molecular interaction networks and integrating these networks with other state data. Cytoscape was used to model the interaction networks for VEGF-A (also called vascular permeability factor (VPF). The software found 56 interaction networks at a pathway level, and one of these interaction networks, the HIF-2-α network, is shown with 40 nodes and 114 edges. The importance of this figure is to provide the reader understanding of the level of complexity to which we refer when we speak of interactions at the gene or protein level illustrating this by VEGF-A pathway. Each node represents a molecule that interacts with HIF-2-α; in this case 40 molecules interact with this important marker in different malignancies, through 114 edges.
